Text mining of the figure suggests these Homo sapiens genes: LAT2, DIO2, DIO3, KLF9, THRA, MBP, THRB, MOBP
Text mining of the figure suggests these Mus musculus genes: Lat2, Dio2, Dio3, T2, Klf9, Thra, Mbp, Thrb, Mobp

Caption: The canonical mechanism of TH action involves uptake of L-thyroxine (T4) or triiodothyronine (T3) into the cell by TH transporters, including the monocarboxylate transporter 8 (MCT8), L-type amino acid transporters (LAT) 1 and 2, and organic anion transporter protein (OATP) 1c1. Cellular deiodinase 2 (DIO2) converts T4 to T3, which has a higher binding affinity to the TH receptors (THR) α and β. DIO3 converts T4 to reverse T3 (rT3) and T3 to T2. The general model of TH regulation of gene transcription involves TH receptors (TRs; genes THR) that reside in the nucleus bound to DNA as homo- or possibly heterodimers with the retinoid X receptor (RXR) complexed with among others nuclear co-repressor 1 (NCOR1). Upon ligand binding, the TR-RXR complex releases NCOR1 and recruits activator proteins to initiate transcription of target genes, which include DIO3, kruppel-like factor 9 (), myelin basic protein (MBP), myelin-associated oligodendrocyte basic protein (MOBP), and hairless (HR) [reviewed by 26]).
Paper: Ontogenetic expression of thyroid hormone signaling genes: An in vitro and in vivo species comparison. Kyla M. Walter, et al. PLoS One. 2019;14(9):e0221230. PMC6742404, F1
Pathway figure: Ontogenetic expression of thyroid hormone signaling genes: An in vitro and in vivo species comparison
